One subsystem of Published model iMA945, a genome-scale metabolic model of an organism that the file does not name: 30 reactions.
The model file names no subsystems; reactions are grouped by the subsystem or pathway that their identifiers have in BiGG, VMH, KEGG or MetaCyc, so a group may be only a fragment of its pathway.

reaction | equation | compartment | EC | gene rule | PMID
N-acetylglucosamine kinase | acgam + atp -> acgam6p + adp + h | cytoplasm | 2.7.1.59 | - | -
anhydrous-N-Acetylmuramyl-tripeptide amidase | anhm3p + h2o -> LalaDgluMdap + anhm | cytoplasm | - | - | -
L-alanyl-gamma-D-glutamyl-meso-diaminopimelate hydrolase | LalaDgluMdap + h2o -> 26dap-M + LalaDglu | cytoplasm | - | - | -
L-alanyl-gamma-glutamate epimerase | LalaDglu <-> LalaLglu | cytoplasm | 5.1.1.20 | - | -
L-alanyl-gamma-L-glutamate peptidase | LalaLglu + h2o -> ala-L + glu-L | cytoplasm | 3.4.13.18 | - | -
UDP-N-acetylmuramate:L-alanyl-gamma-D-glutamyl-meso-diaminopimelate ligase | LalaDgluMdap + atp + uamr -> adp + h + pi + ugmd | cytoplasm | - | - | -
1,6-anhydrous-N-Acetylmuramate kinase | anhm + atp + h2o -> acmum6p + adp + h | cytoplasm | - | - | -
anhydrous-N-Acetylmuramyl-tetrapeptide amidase | anhm4p + h2o -> LalaDgluMdapDala + anhm | cytoplasm | - | - | -
UDP-N-acetylmuramate:L-alanyl-gamma-D-glutamyl-meso-diaminopimelate-D-alanine ligase | LalaDgluMdapDala + atp + uamr -> adp + h + pi + um4p | cytoplasm | - | - | -
murein D,D-endopeptidase (murein3px4p) (periplasm) | h2o + murein3px4p -> murein4p3p | periplasm | - | - | -
murein lytic transglycosylase (murein4p3p) (periplasm) | murein4p3p -> anhgm3p + anhgm4p | periplasm | - | - | -
N-Acetyl-D-glucosamine(anhydrous)N-Acetylmuramyl-tripeptide amidase (periplasm) | anhgm3p + h2o -> LalaDgluMdap + anhgm | periplasm | - | - | -
tripeptide (LalaDgluMdap) transport via ABC system (periplasm) | LalaDgluMdap [periplasm] + atp [cytoplasm] + h2o [cytoplasm] -> LalaDgluMdap [cytoplasm] + adp [cytoplasm] + h [cytoplasm] + pi [cytoplasm] | several | - | - | -
GlcNAc-anhMurNAc transport in via proton symport (periplasm) | anhgm [periplasm] + h [periplasm] -> anhgm [cytoplasm] + h [cytoplasm] | several | - | - | -
GlcNAc-anhMurNAc tripeptide transport in via proton symport (periplasm) | anhgm3p [periplasm] + h [periplasm] -> anhgm3p [cytoplasm] + h [cytoplasm] | several | - | - | -
N-Acetyl-D-glucosamine(anhydrous)N-Acetylmuramyl-tripeptide amidase | anhgm3p + h2o -> LalaDgluMdap + anhgm | cytoplasm | - | - | -
N-Acetyl-D-glucosamine(anhydrous)N-Acetylmuramyl-tetrapeptide amidase (periplasm) | anhgm4p + h2o -> LalaDgluMdapDala + anhgm | periplasm | - | - | -
tetrapeptide L,D-carboxypeptidase (periplasm) | LalaDgluMdapDala + h2o -> LalaDgluMdap + ala-D | periplasm | - | - | -
tetrapeptide (LalaDgluMdapDala) transport via ABC system (periplasm) | LalaDgluMdapDala [periplasm] + atp [cytoplasm] + h2o [cytoplasm] -> LalaDgluMdapDala [cytoplasm] + adp [cytoplasm] + h [cytoplasm] + pi [cytoplasm] | several | - | - | -
N-Acetyl-D-glucosamine(anhydrous)N-Acetylmuramyl-tetrapeptide L,D-carboxypeptidase (periplasmic) | anhgm4p + h2o -> ala-D + anhgm3p | periplasm | - | - | -
GlcNAc-anhMurNAc tetrapeptide transport in via proton symport (periplasm) | anhgm4p [periplasm] + h [periplasm] -> anhgm4p [cytoplasm] + h [cytoplasm] | several | - | - | -
N-Acetyl-D-glucosamine(anhydrous)N-Acetylmuramyl-tetrapeptide amidase | anhgm4p + h2o -> LalaDgluMdapDala + anhgm | cytoplasm | - | - | -
murein D,D-endopeptidase (murein5px4p) (periplasm) | h2o + murein5px4p -> murein5p4p | periplasm | - | - | -
murein D,D-endopeptidase (murein4px4px4p) (periplasm) | h2o + murein4px4px4p -> murein4px4p4p | periplasm | - | - | -
murein lytic transglycosylase (murein4px4p4p) (periplasm) | murein4px4p4p -> anhgm4p + murein4px4p | periplasm | - | - | -
murein D,D-endopeptidase (murein4px4p) (periplasm) | h2o + murein4px4p -> murein4p4p | periplasm | - | - | -
murein lytic transglycosylase (murein4p4p) (periplasm) | murein4p4p -> 2 anhgm4p | periplasm | - | - | -
murein L,D-endopeptidase (murein3px3p) (periplasm) | h2o + murein3px3p -> murein3p3p | periplasm | - | - | -
murein lytic transglycosylase (murein3p3p) (periplasm) | murein3p3p -> 2 anhgm3p | periplasm | - | - | -
murein L,D-endopeptidase (murein5px3p) (periplasm) | h2o + murein5px3p -> murein5p3p | periplasm | - | - | -

Subsystem: Murein Recycling